L-valine biosynthesis in Leptospira borgpetersenii serovar Hardjo-bovis (strain L550)

Class: Amino-acid biosynthesis

Sub-pathway: L-valine from pyruvate
Step 2 of 4: Ketol-acid reductoisomerase (NADP(+)), gene ilvC (LBL_0149), UniProt Q056H8, EC 1.1.1.86
  (2R)-2,3-dihydroxy-3-methylbutanoate + NADP(+) = (2S)-2-acetolactate + NADPH + H(+) [RHEA:22068]
  (2R,3R)-2,3-dihydroxy-3-methylpentanoate + NADP(+) = (S)-2-ethyl-2-hydroxy-3-oxobutanoate + NADPH + H(+) [RHEA:13493]
  Cofactors: Mg(2+)
  Function: Involved in the biosynthesis of branched-chain amino acids (BCAA). Catalyzes an alkyl-migration followed by a ketol-acid reduction of (S)-2-acetolactate (S2AL) to yield (R)-2,3-dihydroxy-isovalerate. In the isomerase reaction, S2AL is rearranged via a Mg-dependent methyl migration to produce 3-hydroxy-3-methyl-2-ketobutyrate (HMKB). In the reductase reaction, this 2-ketoacid undergoes a metal-dependent reduction by NADPH to yield (R)-2,3-dihydroxy-isovalerate.
  Evidence for the pathway: by sequence model
Step 3 of 4: Dihydroxy-acid dehydratase, gene ilvD (LBL_0987), UniProt Q053H5, EC 4.2.1.9
  (2R)-2,3-dihydroxy-3-methylbutanoate => 3-methyl-2-oxobutanoate + H2O [RHEA:24809]
  (2R,3R)-2,3-dihydroxy-3-methylpentanoate => (S)-3-methyl-2-oxopentanoate + H2O [RHEA:27694]
  Cofactors: [2Fe-2S] cluster, Mg(2+)
  Function: Functions in the biosynthesis of branched-chain amino acids. Catalyzes the dehydration of (2R,3R)-2,3-dihydroxy-3-methylpentanoate (2,3-dihydroxy-3-methylvalerate) into 2-oxo-3-methylpentanoate (2-oxo-3-methylvalerate) and of (2R)-2,3-dihydroxy-3-methylbutanoate (2,3-dihydroxyisovalerate) into 2-oxo-3-methylbutanoate (2-oxoisovalerate), the penultimate precursor to L-isoleucine and L-valine, respectively.
  Evidence for the pathway: by sequence model
